EC 1.4.1.27: glycine cleavage system (BRENDA) (part 1 of 2)
Synonyms: Amt, At1g11860, At1g32470, At1g48030, AT2G35370, At4g33010, DLD, DLDH, GCSH, GCV, GcvH, GcvP, GCVT, GDCSH, GDCSP, GDH1, GDSCT, GLDC, H-protein, LpdA, P-protein, sll0171, slr1096, T-protein
BRENDA pathways: glycine metabolism
KEGG pathways: Biosynthesis of secondary metabolites; Glyoxylate and dicarboxylate metabolism
MetaCyc pathways: folate transformations I; folate transformations II (plants); folate transformations III (E. coli); photorespiration I; photorespiration II; photorespiration III; reductive glycine pathway of autotrophic CO2 fixation

Azize, N.A.; Ngah, W.Z.; Othman, Z.; Md Desa, N.; Chin, C.B.; Md Yunus, Z.; Mohan, A.; Hean, T.S.; Syed Zakaria, S.Z.; Lock-Hock, N. Mutation analysis of glycine decarboxylase, aminomethyltransferase and glycine cleavage system protein-H genes in 13 unrelated families with glycine encephalopathy (2014), J. Hum. Genet., 59, 593-597 .
Organisms: Homo sapiens
Protein: GLDC (P23378), GCSH (P23434), AMT (P48728), DLD (P09622) (P23378 i.e. glycine dehydrogenase component P-protein, cf. EC 1.4.4.2, P23434 i.e. component H-protein, P48728 i.e. aminomethyltransferase component T-protein, cf. EC 2.1.2.10, P09622 i.e. dihydrolipoyl dehydrogenase component L-protein, cf. EC 1.8.1.4)
Localisation: mitochondrion
Variants: identification of mutations c.664C4T, c.688G4C, c.794G4A, c.826G4C and one heterozygous deletion causing frameshift mutation (c.982delG) in the AMT gene, mutations c.673T4C, c.883G4T, c.1114C4T, c.1525C4G, c.1607G4A, c.1789G4A and c.2280C4G in the GldC gene of patients with clinical and biochemical features suggestive of glycine encephalopathy
Application: medicine (in 14 patients from 13 families with clinical and biochemical features suggestive of glycine encephalopathy, mutations of the glycine cleavage system are identified. Seven patients (50%) have biallelic mutations in GldC gene, six patients (43%) have biallelic mutations in Amt gene and one patient (7%) has mutation identified in only one allele in GldC gene. Majority of the mutations in GldC and AMT are missense mutations and family-specific. No mutation is found in GcsH gene)
Names used: DLD (aminomethyltransferase); GCSH (glycine cleavage system protein-H); GLDC (glycine decarboxylase)

Varadarajan, N.M.; Sundaram, B.; Subramani, P.A.; Kalappa, D.M.; Ghosh, S.K.; Nagaraj, V.A. Plasmodium berghei glycine cleavage system T-protein is non-essential for parasite survival in vertebrate and invertebrate hosts (2014), Mol. Biochem. Parasitol., 197, 50-55 .
Organisms: Plasmodium berghei
Protein: A0A122IGX3 (aminomethyltransferase component T-protein, cf. EC 2.1.2.10)
Function: physiological function (T-protein knock out parasites do not show any growth defect in asexual, sexual and liver stages. T-protein is dispensable for parasite survival in vertebrate and invertebrate hosts)
Localisation: mitochondrion
Names used: GCVT

Yoshida, T.; Kikuchi, G. Significance of the glycine cleavage system in glycine and serine catabolism in avian liver (1971), Arch. Biochem. Biophys., 145, 658-668 .
Organisms: Columba sp., Gallus gallus
Protein: GLDC (P15505) (i.e. component P-protein, glycine dehydrogenase, cf. EC 1.4.4.2) [Gallus gallus]
Natural substrates and products: glycine + tetrahydrofolate + NAD+ -> 5,10-methylenetetrahydrofolate + NH3 + CO2 + NADH [Columba sp., Gallus gallus]
Function: metabolism (liver mitochondria actively catalyze the cleavage of glycine into methylene-THF, CO2, and ammonia, but fail to appreciably catalyze CO2 formation from the alpha-carbon of glycine. The one-carbon compound derived from glycine in the avian livers is utilized largely for the synthesis of uric acid. The yields of 14C-hypoxanthine from 14C-glycine, especially from glycine-2-14C, are significantly increased by the addition of mitochondria to the soluble liver fraction, and under these conditions the ratio of the yields of 14C-hypoxanthine from glycine-l-14C and 2-14C rises to 1:2.3) [Columba sp., Gallus gallus]
Localisation: mitochondrion [Columba sp., Gallus gallus]
Source tissue: liver [Columba sp., Gallus gallus]

Motokawa, Y.; Kikuchi, G. Glycine metabolism by rat liver mitochondria. Reconstruction of the reversible glycine cleavage system with partially purified protein components (1974), Arch. Biochem. Biophys., 164, 624-633 .
Organisms: Rattus norvegicus
Natural substrates and products: 5,10-methylenetetrahydrofolate + NH3 + CO2 + NADH <=> glycine + tetrahydrofolate + NAD+; glycine + tetrahydrofolate + NAD+ <=> 5,10-methylenetetrahydrofolate + NH3 + CO2 + NADH
Function: physiological function (the reversible glycine cleavage system is composed of four protein components named as P-, H-, L-, and T-protein, respectively. P-protein catalyzes the decarboxylation of glycine or its reverse reaction in the presence of H-protein, and T-protein participates in the formation of one carbon unit and ammonia or the reverse reaction)
Subunits: multimer (x * 33,000, component T-protein)
Purification: purification of P-protein, and for T-protein. The procedure leads to the isolation of a nearly homogeneous form of T-protein but P-protein still is heterogeneous

Kochi, H.; Seino, H.; Ono, K. Inhibition of glycine oxidation by pyruvate, alpha-ketoglutarate, and branched-chain alpha-keto acids in rat liver mitochondria presence of interaction between the glycine cleavage system and alpha-keto acid dehydrogenase complexes (1986), Arch. Biochem. Biophys., 249, 263-272 .
Organisms: Rattus norvegicus
Inhibitors (-): 2-oxo-3-methylvalerate (competitive with respect to glycine, presence leads to a decrease of apparent Km for NAD with a concomitant decrease of Vmax); 2-oxoglutarate (competitive with respect to glycine, presence leads to a decrease of apparent Km for NAD with a concomitant decrease of Vmax)
Function: physiological function (the lipoamide dehydrogenase component, cf. EC 1.8.1.4, is an indistinguishable constituent among alpha-keto acid dehydrogenase complexes and the glycine cleavage system in mitochondria in nature, and lipoamide dehydrogenase-mediated transfer of reducing equivalents might regulate alpha-keto acid oxidation as well as glycine oxidation)
Localisation: mitochondrion
Source tissue: liver

Fujiwara, K.; Okamura-Ikeda, K.; Motokawa, Y. Amino acid sequence of the phosphopyridoxyl peptide from P-protein of the chicken liver glycine cleavage system (1987), Biochem. Biophys. Res. Commun., 149, 621-627 .
Organisms: Gallus gallus
Cofactors: pyridoxal 5'-phosphate (P-protein component, cofactor is linked to residue Lys35, the pyridoxal 5'-phosphate-binding site has the His-Lys(PLP)-X structure)
Source tissue: liver
Names used: P-protein

Sato, K.; Yoshida, S.; Fujiwara, K.; Tada, K.; Tohyama, M. Glycine cleavage system in astrocytes (1991), Brain Res., 567, 64-70 .
Organisms: Rattus norvegicus
Source tissue: astrocyte (in rat brain, the P-protein is confined to astrocytes. The intensity of astrocyte staining varies with regions, with the strongest staining in the hippocampus, the cerebellar cortex, the Bergmann glia in the cerebellum and the Muller cells in the retina); Bergmanns glia (in rat brain, the P-protein is confined to astrocytes. The intensity of astrocyte staining varies with regions, with the strongest staining in the hippocampus, the cerebellar cortex, the Bergmann glia in the cerebellum and the Muller cells in the retina); brain (in rat brain, the P-protein is confined to astrocytes. The intensity of astrocyte staining varies with regions, with the strongest staining in the hippocampus, the cerebellar cortex, the Bergmann glia in the cerebellum and the Muller cells in the retina); cerebellar cortex (in rat brain, the P-protein is confined to astrocytes. The intensity of astrocyte staining varies with regions, with the strongest staining in the hippocampus, the cerebellar cortex, the Bergmann glia in the cerebellum and the Muller cells in the retina); hippocampus (in rat brain, the P-protein is confined to astrocytes. The intensity of astrocyte staining varies with regions, with the strongest staining in the hippocampus, the cerebellar cortex, the Bergmann glia in the cerebellum and the Muller cells in the retina); retina (in rat brain, the P-protein is confined to astrocytes. The intensity of astrocyte staining varies with regions, with the strongest staining in the hippocampus, the cerebellar cortex, the Bergmann glia in the cerebellum and the Muller cells in the retina)

Sakata, Y.; Owada, Y.; Sato, K.; Kojima, K.; Hisanaga, K.; Shinka, T.; Suzuki, Y.; Aoki, Y.; Satoh, J.; Kondo, H.; Matsubara, Y.; Kure, S. Structure and expression of the glycine cleavage system in rat central nervous system (2001), Brain Res. Mol. Brain Res., 94, 119-130 .
Organisms: Rattus norvegicus
Localisation: mitochondrion
Source tissue: astrocyte (molar ratios of P-, T-, and H-protein mRNA in cerebrocortical astrocyte culture are 5.7:1.0:2.4); Bergmanns glia (P-protein mRNA is expressed mainly in glia-like cells, including Bergmann glias in the cerebellum, while T- and H-protein mRNAs are detected in both glial-like cells and neurons); brain; central nervous system; neuron (P-protein mRNA is expressed mainly in glia-like cells, including Bergmann glias in the cerebellum, while T- and H-protein mRNAs are detected in both glial-like cells and neurons); spinal cord (T- and H-protein mRNAs, but not P-protein mRNA, are expressed in the spinal cord)
Post-translational modification: proteolytic modification (the mitochondrial precursors of rat brain P-, T-, and H-proteins include mitochondrial leaders with 43, 28, and 45 amino acids and the mature proteins with 981, 375, and 125 amino acids, respectively)
Subunits: multimer (x * 113651, P-protein, x * 44088, T-protein, x * 18485, H-protein component, calculated fro sequence)

Zhang, H.; Li, Y.; Nie, J.; Ren, J.; Zeng, A.P. Structure-based dynamic analysis of the glycine cleavage system suggests key residues for control of a key reaction step (2020), Commun. Biol., 3, 756 .
Organisms: Escherichia coli
Protein: gcvH (P0A6T9) (component H-protein)
Function: physiological function (structure-based dynamic analysis of the induced release of the lipoate arm of protein H. Four major steps of the release process can be distinguished showing significantly different energy barriers and time scales. Mutations of key residue, Ser67 in protein H, leads to a bidirectional tuning of the release process)
Variants: S67F (mutation in H-protein, significant decrease in activity); S67P (mutation in H-protein, increase in activity); S67Q (mutation in H-protein, significant decrease in activity); S67T (mutation in H-protein, increase in activity); S67V (mutation in H-protein, increase in activity); S67Y (mutation in H-protein, significant decrease in activity)

Tan, Y.; Sou, N.; Tang, F.; Ko, H.; Yeh, W.; Peng, J.; Chiang, E. Tracing metabolic fate of mitochondrial glycine cleavage system derived formate in vitro and in vivo (2020), Int. J. Mol. Sci., 21, 8808 .
Organisms: Homo sapiens, Mus musculus
Protein: GLDC (P23378), GCSH (P23434), AMT (P48728), DLD (P09622) (P23378 i.e. glycine dehydrogenase component P-protein, cf. EC 1.4.4.2, P23434 i.e. component H-protein, P48728 i.e. aminomethyltransferase component T-protein, cf. EC 2.1.2.10, P09622 i.e. dihydrolipoyl dehydrogenase component L-protein, cf. EC 1.8.1.4) [Homo sapiens]; Gldc (Q91W43), Dld (O08749) (Q91W43 i.e. glycine dehydrogenase component P-protein, cf. EC 1.4.4.2, O08749 i.e. dihydrolipoyl dehydrogenase component L-protein, cf. EC 1.8.1.4) [Mus musculus]
Function: metabolism (isotopic labeling to explore the in vitro and in vivo metabolic fate of the 2-carbon from [2-13C]glycine and [2-13C]serine. As the 2-carbon of glycine and serine is decarboxylated and catabolized via the GCS, the original 13C-labeled 2-carbon is transferred to tetrahydrofolate and yields methylene-tetrahydrofolate in the mitochondria. In hepatoma cell-lines, 2-carbon from glycine is incorporated into deoxythymidine, species of purines (deoxyadenine and deoxyguanine), and methionine) [Homo sapiens]; metabolism (isotopic labeling to explore the in vitro and in vivo metabolic fate of the 2-carbon from [2-13C]glycine and [2-13C]serine. In healthy mice, incorporation of GCS-derived formate from glycine 2-carbon is found in serine, methionine, dTMP, and methylcytosine in bone marrow DNA. Labeled glycine 2-carbon directly incorporates into serine, adenine and guanine (at C2 and C8 of purine) in the cytosol) [Mus musculus]
Source tissue: hepatoma cell [Homo sapiens, Mus musculus]

Steiert, P.S.; Stauffer, L.T.; Stauffer, G.V. The lpd gene product functions as the L protein in the Escherichia coli glycine cleavage enzyme system (1990), J. Bacteriol., 172, 6142-6144 .
Organisms: Escherichia coli
Protein: lpdA (P0A9P0) (i.e. dihydrolipoyl dehydrogenase component LpdA, cf. EC 1.8.1.4)
Inhibitors (-): acetate (the presence of acetate and succinate in the growth medium results in a 50% reduction in inducible GCV enzyme activity); succinate (the presence of acetate and succinate in the growth medium results in a 50% reduction in inducible GCV enzyme activity)
Function: physiological function (in an LpdA deletion mutant, inducible GCV enzyme activity is not detected. A D-3-phosphoglycerate dehydrogenase SerA/LpdA double mutant is unable to utilize glycine as a serine source and lacks detectable GCV enzyme activity)
Names used: GCV; LpdA

Hiraga, K.; Kochi, H.; Motokawa, Y.; Kikuchi, G. Enzyme complex nature of the reversible glycine cleavage system of cock liver mitochondria (1972), J. Biochem., 72, 1285-1289 .
Organisms: Gallus gallus
Protein: GLDC (P15505) (i.e. component P-protein, glycine dehydrogenase, cf. EC 1.4.4.2)
Substrates and products: 5,10-methylenetetrahydrofolate + NH3 + CO2 + NADH <=> glycine + tetrahydrofolate + NAD+; glycine + tetrahydrofolate + NAD+ <=> 5,10-methylenetetrahydrofolate + NH3 + CO2 + NADH
Function: physiological function (the reversible glycine cleavage system in liver mitochondria involves four enzyme proteins designated as P-protein (a pyridoxal phosphate requiring protein), H-protein (a hydrogen carrier protein), L-protein (exhibiting a lipoamide dehydrogenase activity) and T-protein (a H4-folate requiring protein). All three protein fractions obtained during purification are essential for the overall reactions of glycine cleavage and glycine synthesis, while only P-, L-protein and H-protein are required for the glycine-14CO2 exchange)
Localisation: mitochondrion (associated to inner membrane)
Source tissue: liver
Subunits: multimer (x * 220000, complex of P-, L-protein, x * 40000, T-protein, gel filtration)
Molecular weight: 40000 Da (T-protein, gel fuiltration); 220000 Da (complex of P-, L-protein, gel filtration)
Purification: isolation from mitochondria by ammunium sulfate fractionation and gel filtration

Hayasaka, K.; Kochi, H.; Hiraga, K.; Kikuchi, G. Purification and properties of glycine decarboxylase, a component of the glycine cleavage system, from rat liver mitochondria and immunochemical comparison of this enzyme from various sources (1980), J. Biochem., 88, 1193-1199 .
Organisms: Rattus norvegicus
Substrates and products: glycine + tetrahydrofolate + NAD+ -> 5,10-methylenetetrahydrofolate + NH3 + CO2 + NADH
KM: Km value of the isolated P-protein for H-protein in 0.0074 mM, pH 6.2, 37°C; 6.6 mM for glycine (pH 6.2, 37°C)
Localisation: mitochondrion
Source tissue: liver
Subunits: multimer (2 * 105000, SDS-PAGE, component P-protein which forms a dimer)
Molecular weight: 210000 Da (gel filtration of isolated P-protein)
pH optimum: 6.7 (exchange reaction of the carboxyl carbon of glycine with CO2 catalyzed by the purified P-protein)
Purification: isolation of P-protein

Hiraga, K.; Kikuchi, G. The mitochondrial glycine cleavage system. Purification and properties of glycine decarboxylase from chicken liver mitochondria (1980), J. Biol. Chem., 255, 11664-11670 .
Organisms: Gallus gallus
Protein: GLDC (P15505), GCSH (P11183), AMT (P28337) (GLDC (P15505): i.e. component P-protein, glycine dehydrogenase, cf. EC 1.4.4.2; GLDC (P15505), GCSH (P11183), AMT (P28337): P15505 i.e. glycine dehydrogenase component P-protein, cf., EC 1.4.4.2, P11183 i.e. component H-protein, P28337 i.e. aminomethyltransferase component T-protein, cf. EC 2.1.2.10)
Substrates and products: glycine + tetrahydrofolate + NAD+ -> 5,10-methylenetetrahydrofolate + NH3 + CO2 + NADH
Cofactors: pyridoxal 5'-phosphate (1 molecule per subunit of component P-protein)
Metals and ions: Co2+ (0.1 mM, 83% inhibition of the exchange of glycine carboxyl carbon with CO, catalyzed by glycine decarboxylase (P-protein) and aminomethyl carrier protein (H-protein)); Cu2+ (0.1 mM, 100% inhibition of the exchange of glycine carboxyl carbon with CO, catalyzed by glycine decarboxylase (P-protein) and aminomethyl carrier protein (H-protein). Of the two partial reactions, decarboxylation of glycine yielding the H-protein-bound aminomethyl moiety is not significantly affected, but carboxylation of the H-protein-bound aminomethyl moiety to form glycine is strongly inhibited); Fe2+ (0.1 mM, 20% inhibition of the exchange of glycine carboxyl carbon with CO, catalyzed by glycine decarboxylase (P-protein) and aminomethyl carrier protein (H-protein)); no significant inhibition: Mn2+, Mg2+; Ni2+ (0.1 mM, 84% inhibition of the exchange of glycine carboxyl carbon with CO, catalyzed by glycine decarboxylase (P-protein) and aminomethyl carrier protein (H-protein)); Zn2+ (0.1 mM, 99% inhibition of the exchange of glycine carboxyl carbon with CO, catalyzed by glycine decarboxylase (P-protein) and aminomethyl carrier protein (H-protein), competitive with both bicarbonate and H-protein and noncompetitive with glycine. Of the two partial reactions, decarboxylation of glycine yielding the H-protein-bound aminomethyl moiety is not significantly affected, but carboxylation of the H-protein-bound aminomethyl moiety to form glycine is strongly inhibited)
Activators (+): lipoic acid (both glycine decarboxylation and the glycine-CO2 exchange catalyzed by P-protein are stimulated 100fold or more by the addition of lipoic acid)
KM: 40 mM for glycine (value for the isolated P-protein, pH 6.6, 37°C)
Function: physiological function (the isolated component P-protein can bind glycine and catalyze glycine decarboxylation but at extremely low rate. The product of glycine decarboxylation is methylamine. Methylamine can bind to P-protein, inhibiting the glycine decarboxylation. P-protein alone can also slightly catalyze the exchange of carboxyl carbon of glycine with CO2 and the exchange obeys a pingpong mechanism)
Localisation: mitochondrion
Source tissue: liver
Subunits: multimer (2 * 100000, SDS-PAGE, component P-protein)
Molecular weight: 200000 Da (gel filtration, component P-protein)
pI: 7.2 (isoelectric focussing, component P-protein)
Names used: GCSH

Okamura-Ikeda, K.; Fujiwara, K.; Motokawa, Y. Purification and characterization of chicken liver T-protein, a component of the glycine cleavage system (1982), J. Biol. Chem., 257, 135-139 .
Organisms: Gallus gallus
Protein: AMT (P28337) (i.e. aminomethyltransferase component T-protein, cf. EC 2.1.2.10)
Substrates and products: glycine + tetrahydrofolate + NAD+ -> 5,10-methylenetetrahydrofolate + NH3 + CO2 + NADH
Cofactors: NAD+; tetrahydrofolate
KM: 0.17 mM for tetrahydrofolate (pH 8.0, 37°C)
Function: physiological function (the component T-protein catalyzes the degradation of the protein-bound intermediate (-CH2NH2 moiety of glycine) to a 1-carbon unit and NH3. The reaction is dependent on tetrahydrofolate. T-protein associates with H-protein forming a complex of one molecule each of T-protein and H-protein)
Subunits: multimer (x * 41000, SDS-PAGE, component T-protein)
Molecular weight: 37000 Da (sedimentation equilibrium centrifugation, component T-protein); 38000 Da (gel filtration, component T-protein)
pI: 9.8 (component T-protein)
Purification: isolation of component T-protein

Fujiwara, K.; Okamura-Ikeda, K.; Motokawa, Y. Mechanism of the glycine cleavage reaction. Further characterization of the intermediate attached to H-protein and of the reaction catalyzed by T-protein (1984), J. Biol. Chem., 259, 10664-10668 .
Organisms: Gallus gallus
Protein: GLDC (P15505) (i.e. component P-protein, glycine dehydrogenase, cf. EC 1.4.4.2)
Substrates and products: glycine + tetrahydrofolate + NAD+ -> 5,10-methylenetetrahydrofolate + NH3 + CO2 + NADH
Inhibitors (-): N-ethylmaleimide (the modification of the free lipoyl sulfhydryl group renders the intermediate complex inactive)
KM: 0.05 mM for tetrahydrofolate (pH 8.0, 37°C)
Function: metabolism (the amino group of glycine is retained in the intermediate and released as ammonia in the second partial reaction catalyzed by T-protein. The formation of ammonia accompanies the stoichiometric formation of 5,10-methylenetetrahydrofolate from the methylene carbon of glycine and tetrahydrofolate. The reaction proceeds through a sequential mechanism. Km values for the intermediate complex and tetrahydrofolate are 2.2 and 50 microM, respectively. In the absence of tetrahydrofolate, T-protein catalyzes the stoichiometric formation of ammonia and formaldehyde from the intermediate although the velocity is extremely low. The addition of tetrahydrofolate increases the rate about 2400fold)
Source tissue: liver

Fujiwara, K.; Okamura-Ikeda, K.; Motokawa, Y. Chicken liver H-protein, a component of the glycine cleavage system. Amino acid sequence and identification of the N epsilon-lipoyllysine residue (1986), J. Biol. Chem., 261, 8836-8841 .
Organisms: Gallus gallus
Source tissue: liver
Subunits: x * 13883, SDS-PAGE, component H-protein; the lipoic acid binding region shows alpha-helical structure and is predicted to be an interior portion of the protein
Names used: H-protein

Fujiwara, K.; Okamura-Ikeda, K.; Motokawa, Y. Expression of mature bovine H-protein of the glycine cleavage system in Escherichia coli and in vitro lipoylation of the apoform (1992), J. Biol. Chem., 267, 20011-20016 .
Organisms: Bos taurus
Protein: GCSH (P20821) (P20821 i.e. H-protein, lipoyl-carrier protein)
Subunits: x * 14000, SDS-PAGE, recombinant H-protein
Cloning: expression in Escherichia coli, soluble protein
Purification: the purified recombinant apo-H-protein is lipoylated and consequently activated in vitro with lipoyl-AMP as a lipoyl donor by lipoyltransferase
Application: synthesis (recombinant expression of H-protein in Escherichia coli. When the cells are cultured in medium supplemented with 30 microM lipoate, about 10% of the protein expressed is the correctly lipoylated active form, 10% is an inactive aberrantly modified form, and the remaining 80% is the unlipoylated apoform)
Names used: GCSH

Lee, H.H.; Kim, D.J.; Ahn, H.J.; Ha, J.Y.; Suh, S.W. Crystal structure of T-protein of the glycine cleavage system. Cofactor binding, insights into H-protein recognition, and molecular basis for understanding nonketotic hyperglycinemia (2004), J. Biol. Chem., 279, 50514-50523 .
Organisms: Thermotoga maritima
Protein: gcvT (Q9WY54) (i.e. aminomethyltransferase component T-protein, cf. EC 2.1.2.10)
Crystal structure: structures of component T-protein in the apoform, the tetrahydrofolate complex, the folinic acid complex, and the lipoic acid complex. Tetrahydrofolate (or folinic acid) is bound near the center of the tripartite T-protein. Lipoic acid is bound adjacent to the tetrahydrofolate binding pocket, thus defining the interaction surface for H-protein binding

Okamura-Ikeda, K.; Hosaka, H.; Maita, N.; Fujiwara, K.; Yoshizawa, A.C.; Nakagawa, A.; Taniguchi, H. Crystal structure of aminomethyltransferase in complex with dihydrolipoyl-H-protein of the glycine cleavage system implications for recognition of lipoyl protein substrate, disease-related mutations, and reaction mechanism (2010), J. Biol. Chem., 285, 18684-18692 .
Organisms: Escherichia coli
Protein: gcvH (P0A6T9) (i.e. lipoyl-carrier protein component H-protein)
Crystal structure: component T-protein in complex with dihydrolipoate-bearing H-protein and 5-methyltetrahydrofolate, mimicking the ternary complex in the reverse reaction. The complex shows a highly interacting intermolecular interface limited to a small area and the protein-bound dihydrolipoyllysine arm inserted into the active site cavity of the T-protein. Invariant residue Arg292 of the T-protein is essential for complex assembly
Names used: GcvH; H-protein

Leung, K.Y.; De Castro, S.C.P.; Santos, C.; Savery, D.; Prunty, H.; Gold-Diaz, D.; Bennett, S.; Heales, S.; Copp, A.J.; Greene, N.D.E. Regulation of glycine metabolism by the glycine cleavage system and conjugation pathway in mouse models of non-ketotic hyperglycinemia (2020), J. Inherit. Metab. Dis., 43, 1186-1198 .
Organisms: Mus musculus
Protein: Gldc (Q91W43) (i.e. glycine dehydrogenase component P-protein, cf. EC 1.4.4.2)
Function: physiological function (mutations in Gldc result in severe or mild elevations of plasma glycine and model non-ketotic hyperglycinemia. Liver of Gldc-deficient mice accumulates glycine and numerous glycine derivatives, including multiple acylglycines. Levels of dysregulated metabolites increase with age and are normalised by liver-specific rescue of Gldc expression. Brain tissue exhibits increased abundance of glycine, as well as derivatives including guanidinoacetate. Elevation of brain tissue glycine occurs even in the presence of only mildly elevated plasma glycine in mice carrying a missense allele of Gldc. Treatment with benzoate enhances hepatic glycine conjugation thereby lowering plasma and tissue glycine. Administration of glycine conjugation pathway intermediate, cinnamate, similarly achieves normalisation of liver glycine derivatives and circulating glycine)
Names used: GLDC (glycine dehydrogenase)

Tian, S.; Feng, J.; Cao, Y.; Shen, S.; Cai, Y.; Yang, D.; Yan, R.; Wang, L.; Zhang, H.; Zhong, X.; Gao, P. Glycine cleavage system determines the fate of pluripotent stem cells via the regulation of senescence and epigenetic modifications (2019), Life Sci. Alliance, 2, e201900413 .
Organisms: Mus musculus
Protein: Gldc (Q91W43), Dld (O08749) (Q91W43 i.e. glycine dehydrogenase component P-protein, cf. EC 1.4.4.2, O08749 i.e. dihydrolipoyl dehydrogenase component L-protein, cf. EC 1.8.1.4)
Function: physiological function (the glycine cleavage system CGS is highly activated to promote stem cell pluripotency and during somatic cell reprogramming. The expression of glycine dehydrogenase GldC, regulated by Sox2 and Lin28A, facilitates this activation. The activated GCS catabolizes glycine to fuel histone H3K4me3 modification, promoting the expression of pluripotency genes. The activated GCS helps to cleave excess glycine and prevents methylglyoxal accumulation, which stimulates senescence in stem cells and during reprogramming)

Brown, M.J.; Russo, B.C.; ODee, D.M.; Schmitt, D.M.; Nau, G.J. The contribution of the glycine cleavage system to the pathogenesis of Francisella tularensis (2014), Microbes Infect., 16, 300-309 .
Organisms: Francisella tularensis subsp. tularensis
Protein: gcvT (Q5NHP0) (Q5NHP0 i.e. aminomethyltransferase component T-protein, cf. EC 2.1.210)
Function: physiological function deletion of the gcvT homolog, i.e. T-protein, in attenuated and virulent Francisella tularensis strains. Deletion mutants are auxotrophic for serine but behave similar to wild-type strains with respect to host cell invasion, intracellular replication, and stimulation of TNFalpha. The glycine cleavage system is required for the pathogenesis of virulent Francisella tularensis in a murine model. Deletion of the gcvT gene delays mortality and lowers bacterial burden, particularly in the liver and bloodstream
Names used: GCVT

Kikuchi, G.; Hiraga, K. The mitochondrial glycine cleavage system - Unique features of the glycine decarboxylation (1982), Mol. Cell. Biochem., 45, 137-149 .
Organisms: Homo sapiens
Protein: GLDC (P23378), DLD (P09622), AMT (P48728) (P23378 i.e. GldC, component P-protein, cf. EC 1.4.4.2, P09622 i.e. DldH, component L-protein, cf. 1.8.1.4, P48728 i.e. Amt, component T-protein, cf. EC 2.1.2.10)
Cofactors: pyridoxal 5'-phosphate (linked to component P-protein)
Localisation: mitochondrion
Source tissue: liver
Application: medicine (in a patient with nonketotic hyperglycinemia, the H-protein purified from the liver is devoid of functional lipoic acid. H-protein from the patient is able to stimulate the P-protein-catalyzed exchange of the carboxyl carbon of glycine and CO2, although to a limited extent. P-Protein is inactivated when incubated with glycine in the presence of H-protein, and the inactivation is completely prevented when bicarbonate is further added. The inactivation is accompanied by a spectral change of P-protein. The inactivation of P-protein seems to reflect the formation of a ternary complex of P-protein, H-protein and aminomethyl moiety of glycine through a Schiff base linkage of the H-protein-bound aminomethyl moiety with the pyridoxal phosphate of P-protein)
Names used: Amt; DLDH; GLDC

Lopez-Calcagno, P.E.; Fisk, S.; Brown, K.L.; Bull, S.E.; South, P.F.; Raines, C.A. Overexpressing the H-protein of the glycine cleavage system increases biomass yield in glasshouse and field-grown transgenic tobacco plants (2019), Plant Biotechnol. J., 17, 141-151 .
Organisms: Arabidopsis thaliana
Protein: GDH1 (P25855) (i.e. component H-protein)
Function: physiological function (in tobacco plants overexpressing the Arabidopsis thaliana H-protein, under controlled environment conditions an increase in biomass is evident. Targeted overexpression of the H-protein using the leaf-specific promoter ST-LS1 has a positive impact on biomass, but higher levels of overexpression of this protein driven by the constitutive CaMV 35S promoter result in a reduction in the growth of the plants. In the constitutive overexpressor plants, carbon allocation between soluble carbohydrates and starch is altered, as is the protein lipoylation of the pyruvate dehydrogenase and 2-oxoglutarate complexes)
Localisation: mitochondrion
Names used: AT2G35370; GDH1

Wittmiss, M.; Mikkat, S.; Hagemann, M.; Bauwe, H. Stoichiometry of two plant glycine decarboxylase complexes and comparison with a cyanobacterial glycine cleavage system (2020), Plant J., 103, 801-813 .
Organisms: Arabidopsis thaliana, Pisum sativum, Synechocystis sp. PCC 6803
Protein: LPD1 (Q9M5K3), GLDP1 (Q94B78), GDH1 (P25855), GDH3 (Q9LQL0), GDCST (O65396) (Q9M5K3 i.e. dihydrolipoyl dehydrogenase component L-protein, cf. EC 1.8.1.4, Q94B78 i.e. glycine dehydrogenase component P-protein, cf. EC 1.4.4.2, P25855 i.e. component H-protein isoform H1, Q9LQL0 i.e. component H-protein isoform H3, O65396 i.e. aminomethyltransferase component T-protein, cf. EC 2.1.2.10) [Arabidopsis thaliana]; LPD (P31023), GDCSP (P26969), GDCSH (P16048), GDCST (P49364) (P31023 i.e. dihydrolipoyl dehydrogenase component L-protein, cf. EC 1.8.1.4, P26969 i.e. glycine dehydrogenase component P-protein, cf. EC 1.4.4.2, P16048 i.e. component H-protein, P49364 i.e. aminomethyltransferase component T-protein, cf. EC 2.1.2.10) [Pisum sativum]; lpdA (P72740), gcvT (P54261) (P72740 i.e. dihydrolipoyl dehydrogenase component L-protein, cf. EC 1.8.1.4, P54261 i.e. aminomethyltransferase component T-protein, cf. EC 2.1.2.10) [Synechocystis sp. PCC 6803]
Substrates and products: glycine + tetrahydrofolate + NAD+ -> 5,10-methylenetetrahydrofolate + NH3 + CO2 + NADH [Synechocystis sp. PCC 6803]; lipoic acid + NADH + H+ -> dihydrolipoic acid + NAD+ (assay of isolated L-protein, cf. EC 1.8.1.4) [Synechocystis sp. PCC 6803]
KM: 0.83 mM for lipoic acid (pH 6.3, 25°C) [Synechocystis sp. PCC 6803]
Specific activity: specific maximum activities are 0.37 micromol per min and mg for the P-protein (bicarbonate-exchange reaction) [Synechocystis sp. PCC 6803]; 14 µmol/min/mg (assay of L-protein with lipoic acid, 25°C, pH 6.3) [Synechocystis sp. PCC 6803]
Localisation: mitochondrion [Pisum sativum, Arabidopsis thaliana]
Source tissue: leaf [Pisum sativum, Arabidopsis thaliana]
Subunits: the H-isoproteins GCS-H1 and GCS-H3 are fully redundant. Isoform GCS-H2 is not present in leaf mitochondria [Arabidopsis thaliana]; the molar ratios of the leaf GDC component proteins are 1* L-protein dimer, 0.5 * P-protein dimer, 0.6 * T-protein and 2.4 * H-protein, determined by mass spectrometry [Synechocystis sp. PCC 6803]; multimer (2 * 100000, P-protein dimer, SDS-PAGE, 2 * 50832, L-protein dimer) [Synechocystis sp. PCC 6803]; multimer (the molar ratios of the leaf GDC component proteins are 1* L-protein dimer, 4 * P-protein dimer, 8 * T-protein and 20 * H-protein, determined by mass spectrometry) [Arabidopsis thaliana]; multimer (the molar ratios of the leaf GDC component proteins are 1* L-protein dimer, 4 * P-protein dimer, 8 * T-protein and 26 H-protein, determined by mass spectrometry) [Pisum sativum]
Molecular weight: 75000-80000 Da (H-protein, gel filtration) [Synechocystis sp. PCC 6803]; 150000 Da (L-protein, gel filtration) [Synechocystis sp. PCC 6803]; 200000 Da (P-protein, gel filtration) [Synechocystis sp. PCC 6803]; 1550000-1650000 Da (minimum mass of the leaf GDC, mass spectrometry) [Pisum sativum, Arabidopsis thaliana]
Names used: At1g11860 (gene name, aminomethyltransferase) [Arabidopsis thaliana]; At1g32470 (gene name, H-protein isoform GCS-H1) [Arabidopsis thaliana]; At1g48030 (gene name, dihydrolipoyl dehydrogenase) [Arabidopsis thaliana]; AT2G35370 (gene name, H-protein isoform GCS-H1) [Arabidopsis thaliana]; At4g33010 (gene name, glycine dehydrogenase) [Arabidopsis thaliana]; GDCSH (H-protein) [Pisum sativum]; GDCSP (glycine dehydrogenase) [Pisum sativum]; GDSCT (aminomethyltransferase) [Pisum sativum]; sll0171 (gene name, aminomethyltransferase) [Synechocystis sp. PCC 6803]; slr1096 (gene name, L-protein) [Synechocystis sp. PCC 6803]